References for The Monovalent Cation (K+ or Na+):Proton Antiporter-3 (CPA3) Family (TC 2.A.63)

Fukaya, F., W. Promden, T. Hibino, Y. Tanaka, T. Nakamura, and T. Takabe. (2009). An Mrp-like cluster in the halotolerant cyanobacterium Aphanothece halophytica functions as a Na+/H+ antiporter. Appl. Environ. Microbiol. 75: 6626-6629.
Hamamoto, T., M. Hashimoto, M. Hino, M. Kitada, Y. Seto, T. Kudo, and K. Horikoshi. (1994). Characterization of a gene responsible for the Na+/H+ antiporter system of alkalophilic Bacillus species strain C-125. Mol. Microbiol. 14: 939-946.
Hiramatsu, T., K. Kodama, T. Kuroda, T. Mizushima, and T. Tsuchiya. (1998). A putative multisubunit Na+/H+ antiporter from Staphylococcus aureus. J. Bacteriol. 180: 6642-6648.
Ito, M., A.A. Guffanti, B. Oudega, and T.A. Krulwich. (1999). Mrp, a multigene, multifunctional locus in Bacillus subtilis with roles in resistance to cholate and to Na+ and in pH homeostasis. J. Bacteriol. 181: 2394-2402.
Ito, M., A.A. Guffanti, W. Wang and T.A. Krulwich (2000). Results of non-polar mutations in each of the seven Bacillus subtilis mrp genes suggest complex interactions among the gene products in support of Na+- and Alkali- but not cholate-resistance. J. Bacteriol. 182: 5663-5670.
Ito, M., M. Morino, and T.A. Krulwich. (2017). Mrp Antiporters Have Important Roles in Diverse Bacteria and Archaea. Front Microbiol 8: 2325.
Kajiyama Y., Otagiri M., Sekiguchi J., Kudo T. and Kosono S. (2009). The MrpA, MrpB and MrpD subunits of the Mrp antiporter complex in Bacillus subtilis contain membrane-embedded and essential acidic residues. Microbiology. 155(Pt 7):2137-47.
Kajiyama, Y., M. Otagiri, J. Sekiguchi, S. Kosono, and T. Kudo. (2007). Complex formation by the mrpABCDEFG gene products, which constitute a principal Na+/H+ antiporter in Bacillus subtilis. J. Bacteriol. 189: 7511-7514.
Kosono, S., S. Morotomi, M. Kitada, and T. Kudo. (1999). Analyses of a Bacillus subtilis homologue of the Na+/H+ antiporter gene which is important for pH homeostasis of alkaliphilic Bacillus sp. C-125. Biochim. Biophys. Acta. 1409: 171-175.
Kosono, S., Y. Ohashi, F. Kawamura, M. Kitada, and T. Kudo. (2000). Function of a principal Na+/H(+) antiporter, ShaA, is required for initiation of sporulation in Bacillus subtilis. J. Bacteriol. 182: 898-904.
Lee, Y., O. Haapanen, A. Altmeyer, W. Kühlbrandt, V. Sharma, and V. Zickermann. (2022). Ion transfer mechanisms in Mrp-type antiporters from high resolution cryoEM and molecular dynamics simulations. Nat Commun 13: 6091.
Moparthi, V.K., B. Kumar, C. Mathiesen, and C. Hägerhäll. (2011). Homologous protein subunits from Escherichia coli NADH:quinone oxidoreductase can functionally replace MrpA and MrpD in Bacillus subtilis. Biochim. Biophys. Acta. 1807: 427-436.
Morino, M., S. Natsui, T. Ono, T.H. Swartz, T.A. Krulwich, and M. Ito. (2010). Single site mutations in the hetero-oligomeric Mrp antiporter from alkaliphilic Bacillus pseudofirmus OF4 that affect Na+/H+ antiport activity, sodium exclusion, individual Mrp protein levels, or Mrp complex formation. J. Biol. Chem. 285: 30942-30950.
Morino, M., S. Natsui, T.H. Swartz, T.A. Krulwich, and M. Ito. (2008). Single Gene Deletions of mrpA to mrpG and mrpE Point Mutations Affect Activity of the Mrp Na+/H+ Antiporter of Alkaliphilic Bacillus and Formation of Hetero-Oligomeric Mrp Complexes. J. Bacteriol. 190: 4162-4172.
Patiño-Ruiz, M., C. Ganea, and O. Călinescu. (2022). Prokaryotic Na/H Exchangers-Transport Mechanism and Essential Residues. Int J Mol Sci 23:.
Putnoky, P., A. Kereszt, T. Nakamura, G. Endre, E. Grosskopf, P. Kiss, and A. Kondorosi. (1998). The pha gene cluster of Rhizobium meliloti involved in pH adaptation and symbiosis encodes a novel type of K+ efflux system. Mol. Microbiol. 28: 1091-1101.
Steiner, J. and L. Sazanov. (2020). Structure and mechanism of the Mrp complex, an ancient cation/proton antiporter. Elife 9:.
Swartz, T.H., M. Ito, T. Ohira, S. Natsui, D.B. Hicks, and T.A. Krulwich. (2007). Catalytic properties of Staphylococcus aureus and Bacillus members of the secondary cation/proton antiporter-3 (Mrp) family are revealed by an optimized assay in an Escherichia coli host. J. Bacteriol. 189: 3081-3090.
Yamaguchi, T., F. Tsutsumi, P. Putnoky, M. Fukuhara, and T. Nakamura. (2009). pH-dependent regulation of the multi-subunit cation/proton antiporter Pha1 system from Sinorhizobium meliloti. Microbiology 155: 2750-2756.